SKN-1A/Nrf1 lipid homeostasis response
An antisteatosis response regulated by oleic acid through lipid droplet–mediated ERAD enhancement. Jorge Iván Castillo-Quan, et al. Sci Adv. 2023 Jan;9(1):eadc8917. PMC9812393, F8

Model and summary diagram (inset) of the findings shown here. OA activates SKN-1A through a previously unknown mechanism that we term the SKN-1A/Nrf1 lipid homeostasis response. In this pathway, OA is sensed through LD formation and effects on ER membrane homeostasis. These changes enhance ERAD efficiency, thereby increasing levels of SKN-1A, which, in turn, remodels lipid metabolism gene expression and reduces fat storage in LDs. OA acts through this pathway to extend C. elegans life span.

Automatic matches of the figure's words to Caenorhabditis elegans gene names (unchecked): fitm-2, tat-4, plin-1
Automatic matches of the figure's words to Homo sapiens gene names (unchecked): FITM2, PC, PLIN1
Automatic matches of the figure's words to Mus musculus gene names (unchecked): Fitm2, Tag, pc, Plin1
